MNXR102000: Neurosporene oxidoreductase

Reaction: Plastoquinol + Neurosporene + O2 = Plastoquinone + Lycopene + 2 H2O
Not balanced or not checked.
Compounds:
- Plastoquinol (MNXM145595; biggM:pqh2)
- Neurosporene (MNXM727029; biggM:neuspn)
- O2 (MNXM735438; chebi:15379), O2, charge 0, SMILES O=O
- Plastoquinone (MNXM145596; biggM:pq)
- Lycopene (MNXM736242; biggM:lycop)
- H2O (WATER; mnx:WATER), H2O, charge 0, SMILES [H]O[H]

The same reaction in each source database:
- BiGG NOR (Neurosporene oxidoreductase): 2 H2O H2O + Lycopene + Plastoquinone = Neurosporene + O2 O2 + Plastoquinol
